A biochemical reaction

Equation
N-(Sulfonatooxy)alkenimidothioic acid <=> Epithionitrile + Sulfate

Compounds
Sulfate (C00059, H2SO4)
Epithionitrile (C22637)
N-(Sulfonatooxy)alkenimidothioic acid (C22638)

Name of this reaction: N-(sulfonatooxy)alkenimidothioic acid sulfate-lyase (epithionitrile-forming)
KEGG reaction R13129

Enzymes
N-(sulfonatooxy)alkenimidothioic acid sulfate-lyase (epithionitrile-forming) (EC 4.8.1.6)
